CLN3 and sphingolipid signaling pathway interactions analyzed using Pathway Studio
Association between CLN3 (Neuronal Ceroid Lipofuscinosis, CLN3 Type) Gene Expression and Clinical Characteristics of Breast Cancer Patients. Joelle Makoukji, et al. Front Oncol. 2015;5:215. PMC4601263, F5

CLN3 and sphingolipid signaling pathway interactions analyzed using Pathway Studio. Pathway Studio analysis was used to create a network of biologically relevant genes involved in sphingolipid metabolism and CLN3 for comparisons in normal vs. tumor samples. The position of the node represents the subcellular localization of the gene product. Lines represent type of relations that were automatically extracted from the literature. A total of five genes were represented in the network, with a number of focus genes with functions relating to sphingolipid metabolism.

Automatic matches of the figure's words to Homo sapiens gene names (unchecked): UGT8, DEGS2, CLN3, SMPD1, CERS6, CERS2
Automatic matches of the figure's words to Mus musculus gene names (unchecked): Degs2, Cln3, Smpd1, Cers6, Cers2
